A drug group

[Class]
* Antineoplastic
* DG03159  BRAF inhibitor
* Metabolizing enzyme substrate
* DG02918  CYP2C8 substrate
* DG01633  CYP3A/CYP3A4 substrate
* DG02913  CYP3A4 substrate
* Metabolizing enzyme inducer
* DG02886  CYP2C9 inducer
* DG02853  CYP3A/CYP3A4 inducer
* DG01635  CYP3A4 inducer

This drug group is Dabrafenib.
KEGG drug group DG00721

[Members]
* D10064  Dabrafenib (USAN)
* D10104  Dabrafenib mesylate (USAN); Dabrafenib mesilate (JAN)  <JP/US>

[Comment]
* ATC code: L01EC02
